Seedling Leaves in Brachypodium distachyon L. Reveals Central Phosphorylated Proteins Involved in the Drought Stress Response
Dynamic Phosphoproteome Analysis of Seedling Leaves in Brachypodium distachyon L. Reveals Central Phosphorylated Proteins Involved in the Drought Stress Response. Lin-Lin Yuan, et al. Sci Rep. 2016;6:35280. PMC5066223, F6

The SCPL phosphoproteins identified in our study were used to construct the putative pathway under drought stress. Yellow ball represented phosphoproteins. Red line represented inhibiting effect.
